Molybdopterin biosynthesis in Taeniopygia guttata (Zebra finch) (Poephila guttata)

Class: Cofactor biosynthesis

Member: Molybdopterin synthase catalytic subunit, gene MOCS2, UniProt B5FXU9, EC 2.8.1.12
  2 [molybdopterin-synthase sulfur-carrier protein]-C-terminal-Gly-aminoethanethioate + cyclic pyranopterin phosphate + H2O = molybdopterin + 2 [molybdopterin-synthase sulfur-carrier protein]-C-terminal Gly-Gly + 2 H(+) [RHEA:26333]
  Location: Cytoplasm, cytosol
  Evidence for the pathway: by sequence model
